# Budiodarone tartrate (USAN)
KEGG drug D09591

Properties:
* Formula: C27H31I2NO5. C4H6O6
* Exact mass: 853.0456
* Mol weight: 853.43

Efficacy:
* Antiarrhythmic

Comment:
* Amiodarone analog
* Chemical structure group: DG01384

Cross-references:
* CAS: 478941-93-4
* PubChem: 124490331
* LigandBox: D09591
